A biosynthetic gene cluster
Organism: Streptomyces cacaoi subsp. asoensis (NCBI taxon 249586)
Biosynthetic class: other
Locus: EU158805.1
Annotation: completeness unknown, quality questionable.

Genes, in cluster order
- ABX24473.1 (258 aa, + strand): hypothetical protein
- ABX24474.1 (227 aa, + strand): putative peptidase
- ABX24475.1 (526 aa, + strand): hypothetical protein. predicted role: biosynthetic, additional; domains PF04055
- ABX24476.1 (327 aa, + strand): aspartate aminotransferase. predicted role: biosynthetic, additional; domain order Aminotran_1_2
- ABX24477.1 (173 aa, - strand): putative acetyltransferase
- ABX24478.1 (176 aa, + strand): putative GCN5-related N-acetyltransferase
- ABX24479.1 (454 aa, - strand): putative flavin-containing monooxygenase. predicted role: biosynthetic, additional; domains FMO-like, Pyr_redox_2
- ABX24480.1 (217 aa, + strand): transcriptional regulatory protein. predicted role: regulatory
- ABX24481.1 (570 aa, + strand): putative cholesterol oxidase
- ABX24482.1 (203 aa, + strand): hypothetical protein
- ABX24483.1 (311 aa, + strand): hypothetical protein
- polB (ABX24484.1; 257 aa, + strand): thymidylate synthase
- polA (ABX24485.1; 445 aa, + strand): uridine-5'-monophosphate enolpyruvyltransferase. predicted role: biosynthetic; domains nikO
- polQ2 (ABX24486.1; 188 aa, - strand): putative adenylate kinase
- polQ1 (ABX24487.1; 419 aa, - strand): putative membrane protein. predicted role: transport
- polP (ABX24488.1; 280 aa, - strand): acetylglutamate kinase. predicted role: biosynthetic, additional
- polO (ABX24489.1; 573 aa, - strand): carbamoyltransferase. predicted role: biosynthetic, additional; domains Carbam_trans_N
- polN (ABX24490.1; 168 aa, - strand): amino-acid N-acetyltransferase
- polM (ABX24491.1; 255 aa, - strand): short-chain dehydrogenase. predicted role: biosynthetic, additional; domain order PKS_KR
- polL (ABX24492.1; 243 aa, - strand): hypothetical protein
- polK (ABX24493.1; 213 aa, - strand): putative hydroxylase
- polJ (ABX24494.1; 273 aa, - strand): putative phosphatase
- polI (ABX24495.1; 380 aa, - strand): putative aminotransferase. predicted role: biosynthetic, additional; domain order Aminotran_1_2
- polH (ABX24496.1; 469 aa, - strand): putative radical SAM protein. predicted role: biosynthetic; domains nikJ, PF04055
- polG (ABX24497.1; 430 aa, - strand): putative carboxylase. predicted role: biosynthetic, additional
- polF (ABX24498.1; 275 aa, - strand): putative molybdopterin oxidoreductase
- polE (ABX24499.1; 370 aa, - strand): hypothetical protein
- polD (ABX24500.1; 215 aa, - strand): putative hydroxylase
- polC (ABX24501.1; 204 aa, - strand): putative hydroxylase
- polY (ABX24502.1; 962 aa, - strand): response regulator. predicted role: regulatory
- polR (ABX24503.1; 1111 aa, + strand): pathway-specific regulatory protein. predicted role: regulatory
- ABX24504.1 (286 aa, + strand): putative cyclase family protein
- ABX24505.1 (267 aa, - strand): putative transport protein
- ABX24506.1 (929 aa, + strand): ATPase E1-E2 type. predicted role: other
- ABX24507.1 (219 aa, + strand): TrkA-N domain protein
- ABX24508.1 (218 aa, + strand): putative potassium uptake protein
- ABX24509.1 (379 aa, - strand): cation-transporting ATPase
- ABX24510.1 (171 aa, + strand): hypothetical protein
- ABX24511.1 (497 aa, - strand): respiratory-chain NADH dehydrogenase

References: PMID 19233844, PMID 19383687

This cluster makes polyoxin A, polyoxin H (MIBiG BGC0000877).

Compounds
- polyoxin A: C23H32N6O14, 616.1976 Da; SMILES C/C=C\1/CN([C@@H]1C(=O)O)C(=O)[C@H]([C@@H]2[C@H]([C@H]([C@@H](O2)N3C=C(C(=O)NC3=O)CO)O)O)NC(=O)[C@H]([C@@H]([C@H](COC(=O)N)O)O)N; bioactivity: antifungal; database ids pubchem:6440960
- polyoxin H: C22H30N6O13, 586.1871 Da; SMILES O=C(N1)C=CN([C@H]2[C@H](O)[C@H](O)[C@@H]([C@H](NC([C@@H](N)[C@H](O)[C@@H](O)COC(N)=O)=O)C(N([C@@H]/3C(O)=O)CC3=C/C)=O)O2)C1=O; bioactivity: antifungal